Organism: Dehalococcoides mccartyi (strain CBDB1)

Member: Phosphomethylpyrimidine synthase, gene thiC (cbdbA749), UniProt Q3ZXE1, EC 4.1.99.17
  5-amino-1-(5-phospho-beta-D-ribosyl)imidazole + S-adenosyl-L-methionine = 4-amino-2-methyl-5-(phosphooxymethyl)pyrimidine + CO + 5'-deoxyadenosine + formate + L-methionine + 3 H(+) [RHEA:24840]
  Cofactors: [4Fe-4S] cluster
  Function: Catalyzes the synthesis of the hydroxymethylpyrimidine phosphate (HMP-P) moiety of thiamine from aminoimidazole ribotide (AIR) in a radical S-adenosyl-L-methionine (SAM)-dependent reaction.
  Evidence for the pathway: by sequence model

Pathway: thiamine diphosphate biosynthesis (cofactor biosynthesis) in Dehalococcoides mccartyi (strain CBDB1).
